Thromboxane A2
Organism: Homo sapiens

Receptors in cell-cell communication lists:
1. TBXA2R (Thromboxane A2 receptor): listed by MEBOCOST, MetaLinksDB; metabolite receptor; metabolite activation; metabolite binding; score 999; metabolite inhibition; PMID 9774254
2. ADRA1A (Alpha-1A adrenergic receptor): listed by MetaLinksDB; metabolite inhibition; score 942
3. ADRA1B (Alpha-1B adrenergic receptor): listed by MetaLinksDB; metabolite inhibition; score 927
4. ADRA1D (Alpha-1D adrenergic receptor): listed by MetaLinksDB; metabolite inhibition; score 937
5. AGTR1 (Type-1 angiotensin II receptor): listed by MetaLinksDB; metabolite inhibition; score 921
6. AVPR1A (Vasopressin V1a receptor): listed by MetaLinksDB; metabolite inhibition; score 921
7. BDKRB1 (B1 bradykinin receptor): listed by MetaLinksDB; metabolite inhibition; score 921
8. CCKAR (Cholecystokinin receptor type A): listed by MetaLinksDB; metabolite inhibition; score 921
9. CCKBR (Gastrin/cholecystokinin type B receptor): listed by MetaLinksDB; metabolite inhibition; score 921
10. EDNRA (Endothelin-1 receptor): listed by MetaLinksDB; metabolite inhibition; score 959
11. EDNRB (Endothelin receptor type B): listed by MetaLinksDB; metabolite inhibition; score 959
12. GHSR (Growth hormone secretagogue receptor type 1): listed by MetaLinksDB; metabolite inhibition; score 921
13. GNRHR (Gonadotropin-releasing hormone receptor): listed by MetaLinksDB; metabolite inhibition; score 921
14. GPR65 (G protein-coupled receptor 65): listed by MetaLinksDB; metabolite inhibition; score 921
15. GRPR (Gastrin-releasing peptide receptor): listed by MetaLinksDB; metabolite inhibition; score 921
16. HCRTR1 (Orexin/Hypocretin receptor type 1): listed by MetaLinksDB; metabolite inhibition; score 921
17. HCRTR2 (Orexin receptor type 2): listed by MetaLinksDB; metabolite inhibition; score 921
18. HTR2B (5-hydroxytryptamine receptor 2B): listed by MetaLinksDB; metabolite inhibition; score 921
19. HTR2C (5-hydroxytryptamine receptor 2C): listed by MetaLinksDB; metabolite inhibition; score 921
20. KISS1R (KiSS-1 receptor): listed by MetaLinksDB; metabolite inhibition; score 921
21. LPAR1 (Lysophosphatidic acid receptor 1): listed by MetaLinksDB; metabolite inhibition; score 921
22. LPAR2 (Lysophosphatidic acid receptor 2): listed by MetaLinksDB; metabolite inhibition; score 921
23. LPAR3 (Lysophosphatidic acid receptor 3): listed by MetaLinksDB; metabolite inhibition; score 921
24. LTB4R (Leukotriene B4 receptor 1): listed by MetaLinksDB; metabolite inhibition; score 927
25. LTB4R2 (Leukotriene B4 receptor 2): listed by MetaLinksDB; metabolite inhibition; score 921
26. MCHR1 (Melanin-concentrating hormone receptor 1): listed by MetaLinksDB; metabolite inhibition; score 921
27. MCHR2 (Melanin-concentrating hormone receptor 2): listed by MetaLinksDB; metabolite inhibition; score 921
28. MLNR (Motilin receptor): listed by MetaLinksDB; metabolite inhibition; score 921
29. NMBR (Neuromedin-B receptor): listed by MetaLinksDB; metabolite inhibition; score 921
30. NMUR1 (Neuromedin-U receptor 1): listed by MetaLinksDB; metabolite inhibition; score 921
31. NMUR2 (Neuromedin-U receptor 2): listed by MetaLinksDB; metabolite inhibition; score 921
32. NPFFR1 (Neuropeptide FF receptor 1): listed by MetaLinksDB; metabolite inhibition; score 921
33. NPFFR2 (Neuropeptide FF receptor 2): listed by MetaLinksDB; metabolite inhibition; score 921
34. NPSR1 (Neuropeptide S receptor): listed by MetaLinksDB; metabolite inhibition; score 921
35. NTSR1 (Neurotensin receptor type 1): listed by MetaLinksDB; metabolite inhibition; score 921
36. NTSR2 (Neurotensin receptor type 2): listed by MetaLinksDB; metabolite inhibition; score 921
37. OPN4 (Melanopsin): listed by MetaLinksDB; metabolite inhibition; score 921
38. OXTR (Oxytocin receptor): listed by MetaLinksDB; metabolite inhibition; score 921
39. PROKR1 (Prokineticin receptor 1): listed by MetaLinksDB; metabolite inhibition; score 921
40. PROKR2 (Prokineticin receptor 2): listed by MetaLinksDB; metabolite inhibition; score 921
41. PTGER1 (Prostaglandin E2 receptor EP1 subtype): listed by MetaLinksDB; metabolite inhibition; score 942
42. PTGFR (Prostaglandin F2-alpha receptor): listed by MetaLinksDB; metabolite inhibition; score 921
43. QRFPR (Pyroglutamylated RF-amide peptide receptor): listed by MetaLinksDB; metabolite inhibition; score 921
44. TRHR (Thyrotropin-releasing hormone receptor): listed by MetaLinksDB; metabolite inhibition; score 921
45. UTS2R (Urotensin-2 receptor): listed by MetaLinksDB; metabolite inhibition; score 921